Haecon_GEMv05: Linoleate metabolism
Organism: Haemonchus contortus
29 reactions and 14 genes.

reaction | equation | compartment | EC | gene rule | PMID
linoleate:oxygen 9-oxidoreductase | linoleate + O2 → 9(S)-HPODE | cytosol | - | - | -
linoleate:oxygen 11S-oxidoreductase | linoleate + O2 → 11-HpODE | cytosol | 1.13.11.45 | - | 11686005
MAR02441 | 13(S)-HPODE + H+ + NADPH → 13(S)-HODE + H2O + NADP+ | cytosol | 1.11.1.9 | V3C99_006421 or V3C99_007942 | -
MAR02442 | 13(S)-HPODE + H2O ⇌ 4-hydroperoxy-2-nonenal + nonanoic acid | cytosol | - | - | 11408659, 11686005
MAR02453 | 4-hydroperoxy-2-nonenal ⇌ 4-oxo-2-nonenal + H2O | cytosol | - | - | 11408659, 11686005
MAR02451 | 1-hydroperoxy-8-carboxyoctyl-3,4-epoxynon-(2E)-enyl-ether ⇌ 4-oxo-2-nonenal + azelaic acid + 3 H+ | cytosol | - | - | 11686005, 11408659
MAR02452 | 1-hydroperoxy-8-carboxyoctyl-3,4-epoxynon-(2E)-enyl-ether ⇌ 3,4-epoxynonanal + azelaic acid + H+ | cytosol | - | - | 11686005, 11408659
MAR02454 | 3,4-epoxynonanal ⇌ 4-hydroxy-2-nonenal | cytosol | - | - | 11686005, 11408659
MAR02443 | 13(S)-HPODE + ferricytochrome C + H+ ⇌ 13-oxy-radical-octadecadienoate + ferrocytochrome C + H2O | cytosol | - | - | -
MAR02444 | 13-oxo-(9Z,11E)-tridecadienoate + pentyl radical ⇌ 13-oxy-radical-octadecadienoate | cytosol | - | - | 11742529
MAR02445 | 12,13-epoxylinoleic acid-radical ⇌ 13-oxy-radical-octadecadienoate | cytosol | - | - | 11742529
MAR02447 | 12,13-epoxy-9-alkoxy-(10E)-octadecenoate + ferricytochrome C + H2O ⇌ 12,13-epoxy-9-hydroperoxy-(10E)-octadecenoate + ferrocytochrome C + H+ | cytosol | - | - | -
MAR02446 | 12,13-epoxy-9-hydroperoxy-(10E)-octadecenoate + monodehydroascorbate ⇌ 12,13-epoxylinoleic acid-radical + ascorbate + O2 | cytosol | - | - | 11742529
MAR02455 | H+ + linoleate + NADPH + O2 → 9(10)-EpOME + H2O + NADP+ | cytosol | 1.14.14.1 | V3C99_008127 or V3C99_012815 or V3C99_013232 or V3C99_013894 or V3C99_015041 or V3C99_015153 | -
MAR02456 | H+ + linoleate + NADPH + O2 → 9(10)-EpOME + H2O + NADP+ | endoplasmic reticulum | 1.14.14.1 | V3C99_008127 or V3C99_012815 or V3C99_013232 or V3C99_013894 or V3C99_015041 or V3C99_015153 | -
MAR02457 | H+ + linoleate + NADPH + O2 → 12(13)-EpOME + H2O + NADP+ | cytosol | 1.14.14.1 | V3C99_008127 or V3C99_012815 or V3C99_013232 or V3C99_013894 or V3C99_015041 or V3C99_015153 | -
MAR02458 | H+ + linoleate + NADPH + O2 → 12(13)-EpOME + H2O + NADP+ | endoplasmic reticulum | 1.14.14.1 | V3C99_008127 or V3C99_012815 or V3C99_013232 or V3C99_013894 or V3C99_015041 or V3C99_015153 | -
MAR02462 | 9,10-hydroxyoctadec-12(Z)-enoate + UDP-glucuronate → 9-hydroxy-10-O-D-glucuronoside-(12Z)-octadecenoate + H+ + UDP | endoplasmic reticulum | 2.4.1.17 | V3C99_007068 or V3C99_007069 or V3C99_007540 or V3C99_012650 or V3C99_012940 or V3C99_012941 | 10933884
MAR02463 | 10-hydroxy-octadec-(12Z)-enoate-9-beta-D-glucuronide + H+ + UDP ⇌ 9,10-hydroxyoctadec-12(Z)-enoate + UDP-glucuronate | cytosol | 2.4.1.17 | V3C99_007068 or V3C99_007069 or V3C99_007540 or V3C99_012650 or V3C99_012940 or V3C99_012941 | 10933884
MAR02461 | 9,10-hydroxyoctadec-12(Z)-enoate + UDP-glucuronate ⇌ 9-hydroxy-10-O-D-glucuronoside-(12Z)-octadecenoate + H+ + UDP | cytosol | 2.4.1.17 | V3C99_007068 or V3C99_007069 or V3C99_007540 or V3C99_012650 or V3C99_012940 or V3C99_012941 | 10933884
MAR02467 | 12,13-hydroxyoctadec-9(z)-enoate + UDP-glucuronate ⇌ 12-hydroxy-13-O-D-glucuronoside-octadec-(9Z)-enoate + H+ + UDP | cytosol | 2.4.1.17 | V3C99_007068 or V3C99_007069 or V3C99_007540 or V3C99_012650 or V3C99_012940 or V3C99_012941 | 10933884
MAR02469 | 12,13-hydroxyoctadec-9(z)-enoate + UDP-glucuronate ⇌ 12-O-D-glucuronoside-13-hydroxyoctadec-(9Z)-enoate + H+ + UDP | cytosol | 2.4.1.17 | V3C99_007068 or V3C99_007069 or V3C99_007540 or V3C99_012650 or V3C99_012940 or V3C99_012941 | 10933884
MAR02464 | 9,10-hydroxyoctadec-12(Z)-enoate + UDP-glucuronate → 10-hydroxy-octadec-(12Z)-enoate-9-beta-D-glucuronide + H+ + UDP | endoplasmic reticulum | 2.4.1.17 | V3C99_007068 or V3C99_007069 or V3C99_007540 or V3C99_012650 or V3C99_012940 or V3C99_012941 | 10933884
MAR02468 | 12,13-hydroxyoctadec-9(z)-enoate + UDP-glucuronate → 12-hydroxy-13-O-D-glucuronoside-octadec-(9Z)-enoate + H+ + UDP | endoplasmic reticulum | 2.4.1.17 | V3C99_007068 or V3C99_007069 or V3C99_007540 or V3C99_012650 or V3C99_012940 or V3C99_012941 | 10933884
MAR02470 | 12,13-hydroxyoctadec-9(z)-enoate + UDP-glucuronate → 12-O-D-glucuronoside-13-hydroxyoctadec-(9Z)-enoate + H+ + UDP | endoplasmic reticulum | 2.4.1.17 | V3C99_007068 or V3C99_007069 or V3C99_007540 or V3C99_012650 or V3C99_012940 or V3C99_012941 | 10933884
MAR02448 | 12,13-epoxy-9-alkoxy-(10E)-octadecenoate + H+ ⇌ octanoate radical + trans-4,5-epoxy-(2E)-decenal | cytosol | - | - | 11742529
MAR02449 | 12,13-epoxy-9-alkoxy-(10E)-octadecenoate + H2O → 9,10-12,13-diepoxy-octadecanoate + hydroxide | cytosol | - | - | 11686005, 11408659
MAR02450 | 9,10-12,13-diepoxy-octadecanoate + O2 → 1-hydroperoxy-8-carboxyoctyl-3,4-epoxynon-(2E)-enyl-ether | cytosol | - | - | 11686005, 11408659
MAR03830 | 9,10-12,13-diepoxy-octadecanoate → 12,13-epoxy-9-alkoxy-(10E)-octadecenoate + H+ | cytosol | 4.2.1.17 | - | 11408659, 11686005

Genes: V3C99_006421, V3C99_007942, V3C99_008127, V3C99_012815, V3C99_013232, V3C99_013894, V3C99_015041, V3C99_015153, V3C99_007068, V3C99_007069, V3C99_007540, V3C99_012650, V3C99_012940, V3C99_012941